Mechanisms by which 3D proteins of picornaviruses target JAK1, impeding the activation of the JAK-STAT signaling cascade and facilitating viral replication
Picornavirus 3D polymerase inhibits antiviral innate immunity by blocking the activation of JAK-STAT signaling pathway. Kangli Li, et al. mBio. 2025 Oct;16(10). PMC12506094, F9

The mechanisms by which 3D proteins of picornaviruses target JAK1, impeding the activation of the JAK-STAT signaling cascade and facilitating viral replication. Upon SVA infection of host cells, the viral 3D protein interacts with JAK1 and recruits RNF125, promoting the K48-linked polyubiquitination of JAK1 at specific lysine residues (K205 and K249) and leading to its degradation. This results in the suppression of JAK-STAT signaling pathway activation, which counteracts the innate immune response and bolsters viral replication. EMCV-3D, EMCV-3D, and EV-71-3D also inhibit JAK-STAT signaling pathway activation for facilitating viral replication

Automatic matches of the figure's words to Homo sapiens gene names (unchecked): STAT1, IRF9, STAT2, TYK2, JAK1, JAK2, MX1, GBP1, IRF1, RNF125
